Protoporphyrin-IX biosynthesis in Staphylococcus aureus (strain MRSA252)

Class: Porphyrin-containing compound metabolism

Sub-pathway: 5-aminolevulinate from L-glutamyl-tRNA(Glu)
Step 1 of 2: Glutamyl-tRNA reductase, gene hemA (SAR1752), UniProt Q6GG33, EC 1.2.1.70
  (S)-4-amino-5-oxopentanoate + tRNA(Glu) + NADP(+) = L-glutamyl-tRNA(Glu) + NADPH + H(+) [RHEA:12344]
  Function: Catalyzes the NADPH-dependent reduction of glutamyl-tRNA(Glu) to glutamate 1-semialdehyde (GSA).
  Evidence for the pathway: by sequence model
Step 2 of 2: Glutamate-1-semialdehyde 2,1-aminomutase 1, gene hemL1 (SAR1747), UniProt Q6GG38, EC 5.4.3.8
  (S)-4-amino-5-oxopentanoate = 5-aminolevulinate [RHEA:14265]
  Cofactors: pyridoxal 5'-phosphate
  Location: Cytoplasm
  Evidence for the pathway: by sequence model
Step 2 of 2: Glutamate-1-semialdehyde 2,1-aminomutase 2, gene hemL2 (SAR1954), UniProt Q6GFJ3, EC 5.4.3.8
  (S)-4-amino-5-oxopentanoate = 5-aminolevulinate [RHEA:14265]
  Cofactors: pyridoxal 5'-phosphate
  Location: Cytoplasm
  Evidence for the pathway: by sequence model

Sub-pathway: coproporphyrinogen-III from 5-aminolevulinate
Step 1 of 4: Delta-aminolevulinic acid dehydratase, gene hemB (SAR1748), UniProt Q6GG37, EC 4.2.1.24
  2 5-aminolevulinate = porphobilinogen + 2 H2O + H(+) [RHEA:24064]
  Cofactors: Zn(2+)
Step 2 of 4: Porphobilinogen deaminase, gene hemC (SAR1750), UniProt Q6GG35, EC 2.5.1.61
  4 porphobilinogen + H2O = hydroxymethylbilane + 4 NH4(+) [RHEA:13185]
  Cofactors: dipyrromethane
  Evidence for the pathway: by sequence model
Step 4 of 4: Uroporphyrinogen decarboxylase, gene hemE (SAR1925), UniProt Q6GFM3, EC 4.1.1.37
  uroporphyrinogen III + 4 H(+) = coproporphyrinogen III + 4 CO2 [RHEA:19865]
  Location: Cytoplasm
  Function: Catalyzes the decarboxylation of four acetate groups of uroporphyrinogen-III to yield coproporphyrinogen-III.
  Evidence for the pathway: by sequence model
